Drug: Bindarit (USAN/INN)
KEGG drug D03116

Properties:
Formula: C19H20N2O3
Exact mass: 324.1474
Mol weight: 324.37

Efficacy:
Anti-inflammatory, Antirheumatic, CCL2 inhibitor

Targets:
CCL2

Pathways of the targets:
Chemokine signaling pathway (hsa04062)
IL-17 signaling pathway (hsa04657)

Classification:
Target-based classification of drugs > Cytokines and receptors > Cytokines > Chemokines > CCL2

Cross-references:
CAS: 130641-38-2
PubChem: 17397271
LigandBox: D03116
NIKKAJI: J561.826F
